CES1 mediated fatty acid esterification
CES1 Increases Hepatic Triacylglycerol Synthesis Through Activation of PPARγ, LXR and SREBP1c. Rajakumar Selvaraj, et al. Cells. 2025 Oct;14(19). PMC12524082, F8

Model of CES1 mediated fatty acid esterification. Lipolytic action of CES1 releases fatty acids which serve as source of ligands for PPARγ regulated processes including activation of lipid storage and LD growth gene expression. Additionally, CES1 activity modulates LXR-SREBP1c pathway to promote TG synthesis potentially through the activation of PPARγ

Automatic matches of the figure's words to Homo sapiens gene names (unchecked): PPARG, PLIN2, CIDEC, CES1, TG, CYP27A1
Automatic matches of the figure's words to Mus musculus gene names (unchecked): Pparg, Plin2, Cidec, Tg, Cyp27a1
